# Fluprostenol sodium (USAN)
KEGG drug D02728
Also called: Equimate (TN)

## Properties
  Formula: C23H28F3O6. Na
  Exact mass: 480.1736
  Mol weight: 480.45

## Efficacy
  Luteolytic (veterinary)

## Comment
  Prostaglandin derivative

## Cross-references
  CAS: 55028-71-2
  PubChem: 17396895
  LigandBox: D02728
  NIKKAJI: J327.787I
